PFDN5
Organism: Homo sapiens
Identifier: Q99471
Protein name: Prefoldin subunit 5

Regulation collected from pathway and interaction resources:
- MAP3K3 (Mitogen-activated protein kinase kinase kinase 3) acts on PFDN5 [PhosphoPoint, SPIKE; PMID 14743216, 17145710]
- Signalling regulators without a cited paper, each activates PFDN5: SEMA4F [KEGG]; STK11, STK16 [Wang]
- Binding partners, no direction known: GNB1 [HINT, IntAct; PMID 33961781, 25036637]; GNB5 [HINT, Lit-BM-17; PMID 33961781, 25036637, 26186194]; IKZF3 [HuRI, IntAct; PMID 25416956, 31515488, 32296183]; MYC [BioGRID, DIP, HINT, HPRD, Lit-BM-17; PMID 11567024, 17728244, 9792694, 11585818, 11844794, 22844532]; PFDN2 [HINT, HuRI, IntAct, Lit-BM-17; PMID 30955883, 33961781, 36493755, 25036637, 32296183, 22844532]; PFDN6 [HINT, HPRD; PMID 30955883, 35271311, 36493755, 14634002]; PSME3 [HuRI, IntAct; PMID 25416956, 32296183]; TP73 [HPRD, Lit-BM-17; PMID 11844794]; VBP1 [HINT, HuRI, IntAct; PMID 30955883, 33961781, 36493755, 32296183]

Intercellular roles and location: intracellular